crppa (ZFIN:ZDB-GENE-061110-16)
GO-CAM causal activity model. Organism: Danio rerio.

Annotated activities:
- crppa acts causally upstream of or within brain morphogenesis [mutant phenotype: PMID 22522421]
- crppa acts causally upstream of or within muscle cell development [mutant phenotype: PMID 22522421]
- crppa acts causally upstream of or within regulation of glycoprotein biosynthetic process [genetic interaction: PMID 22522421]